EC 1.1.1.223: isopiperitenol dehydrogenase

Reaction catalysed:
- (1S,6R)-isopiperitenol + NAD(+) = (6R)-isopiperitenone + NADH + H(+)
Comments:
- Acts on (-)-trans-isopiperitenol, (+)-trans-piperitenol and (+)-trans-pulegol.
- Involved in the biosynthesis of menthol and related monoterpenes in peppermint (Mentha piperita) leaves.
Class: Oxidoreductases (EC 1.-.-.-) > Acting on the CH-OH group of donors (EC 1.1.-.-) > With NAD(+) or NADP(+) as acceptor (EC 1.1.1.-)
Rhea reactions: (1S,6R)-isopiperitenol + NAD(+) = (6R)-isopiperitenone + NADH + H(+) (RHEA:20860)

Swiss-Prot proteins (1 in 1 organisms):
- Mentha piperita (Peppermint) (Mentha aquatica x Mentha spicata): Q5C9I9
